A drug

[Properties]
- Formula: C24H32N4O2S. HCl
- Exact mass: 476.2013
- Mol weight: 477.06

[Efficacy]
- Antipsychotic

[Targets]
- HTR2
- DRD2
- HTR1A
- HTR6
- SIGMAR1

[Pathways of the targets]
- Neuroactive ligand-receptor interaction (hsa04080)
- Serotonergic synapse (hsa04726)
- Dopaminergic synapse (hsa04728)

[Interactions]
- Drug interaction

[Class]
- Neuropsychiatric agent
- DG01478  Dopamine antagonist
- DG01474  Dopamine D2-receptor antagonist

The drug described above: Tiospirone hydrochloride (USAN)
KEGG drug D02688

[Classification]
- Drug groups > Neuropsychiatric agent > DG01478  Dopamine antagonist > DG01474  Dopamine D2-receptor antagonist
- Target-based classification of drugs > G Protein-coupled receptors > Rhodopsin family > Dopamine > DRD2
- Target-based classification of drugs > G Protein-coupled receptors > Rhodopsin family > Serotonin > HTR1A
- Target-based classification of drugs > G Protein-coupled receptors > Rhodopsin family > Serotonin > HTR2
- Target-based classification of drugs > G Protein-coupled receptors > Rhodopsin family > Serotonin > HTR6
- Target-based classification of drugs > Transporters > Other transporters > Auxiliary transport proteins (TC:8.A) > SIGMAR1

[Comment]
- Buspirone derivative

[Cross-references]
- CAS: 87691-92-7
- PubChem: 17396857
- LigandBox: D02688
- J-GLOBAL: J400.143E
